L-ornithine N(alpha)-acyltransferase
Rhea reaction RHEA:20633

Enzyme classification: EC 2.3.2.30, L-ornithine N(alpha)-acyltransferase
Equation: a (3R)-hydroxyacyl-[ACP] + L-ornithine = a lyso-ornithine lipid + holo-[ACP] + H(+)
Participants:
- a (3R)-hydroxyacyl-[ACP]: GENERIC:9945; reactive part (3R)-hydroxyacyl-pantetheine-4-phosphorylserine residue (CHEBI:78827)
- L-ornithine [L-ornithinium(1+)]: CHEBI:46911; formula C5H13N2O2, charge 1; SMILES [NH3+]CCC[C@H]([NH3+])C(=O)[O-]
- a lyso-ornithine lipid [N2-[(3R)-hydroxy-acyl]-L-ornithine zwitterion]: CHEBI:138482; formula C8H15N2O4R, charge 0; SMILES [1*][C@@H](O)CC(=O)N[C@@H](CCC[NH3+])C(=O)[O-]
- holo-[ACP]: GENERIC:9685; reactive part O-(pantetheine-4'-phosphoryl)-L-serine residue (CHEBI:64479)
- H(+) [hydron]: CHEBI:15378; formula H, charge 1; SMILES [H+]
Reaction SMILES (left to right): *N[C@@H](COP(=O)([O-])OCC(C)(C)[C@@H](O)C(=O)NCCC(=O)NCCSC(=O)C[C@@H](*)O)C(*)=O.[NH3+]CCC[C@H]([NH3+])C(=O)[O-]>>[1*][C@@H](O)CC(=O)N[C@@H](CCC[NH3+])C(=O)[O-].*N[C@@H](COP(=O)([O-])OCC(C)(C)[C@@H](O)C(=O)NCCC(=O)NCCS)C(*)=O.[H+]
Status: approved, chemically balanced.
Gene Ontology function: GO:0043810 ornithine-acyl [acyl carrier protein] N-acyltransferase activity
Cross-references: MetaCyc RXN-12431; KEGG R11801

Enzymes curated in Swiss-Prot (5 proteins, 5 organisms):
- Brucella abortus (strain 2308): olsB, L-ornithine N(alpha)-acyltransferase (Q2YNY9; physiological direction left-to-right; experimental; PMID:21249206)
- Rhizobium meliloti (strain 1021) (Ensifer meliloti) (Sinorhizobium meliloti): olsB, L-ornithine N(alpha)-acyltransferase (Q92SJ1; physiological direction left-to-right; experimental; PMID:15341653)
- Agrobacterium fabrum (strain C58 / ATCC 33970) (Agrobacterium tumefaciens (strain C58)): olsB, L-ornithine N(alpha)-acyltransferase (Q7D1N1; physiological direction left-to-right; by similarity)
- Pseudomonas aeruginosa (strain ATCC 15692 / DSM 22644 / CIP 104116 / JCM 14847 / LMG 12228 / 1C / PRS 101 / PAO1): olsB, L-ornithine N(alpha)-acyltransferase (Q9HW51; physiological direction left-to-right; by similarity)
- Rhodobacter capsulatus (strain ATCC BAA-309 / NBRC 16581 / SB1003): olsB, L-ornithine N(alpha)-acyltransferase (D5AQD6; physiological direction left-to-right; by similarity)

Literature: PMID:15341653, PMID:22958119
